C10-C20 isoprenoid biosynthesis, plants
KEGG module M00366
Class: Pathway modules > Biosynthesis of terpenoids and polyketides > Terpenoid backbone biosynthesis

Reaction steps
1) Dimethylallyl diphosphate + Isopentenyl diphosphate => Geranyl diphosphate. Dimethylallyl diphosphate + Isopentenyl diphosphate <=> Diphosphate + Geranyl diphosphate (R01658, EC 2.5.1.1); catalysed by farnesyl diphosphate synthase (FDPS, K00787), geranylgeranyl diphosphate synthase, type II (GGPS, K13789), geranyl diphosphate synthase (GPS, K14066). Genes: human FDPS; budding yeast ERG20; Arabidopsis FPS2, FPS1, GGPS6, AT2G18620, GGPS4, GGPS2, AT3G14510, AT3G14530, GGPS3, AT3G20160, AT3G29430, AT3G32040, GGPS1, GGR, GPS1.
2) Geranyl diphosphate + Isopentenyl diphosphate => trans,trans-Farnesyl diphosphate. Geranyl diphosphate + Isopentenyl diphosphate <=> Diphosphate + trans,trans-Farnesyl diphosphate (R02003, EC 2.5.1.10); catalysed by farnesyl diphosphate synthase (FDPS, K00787), geranylgeranyl diphosphate synthase, type II (GGPS, K13789). Genes: human FDPS; budding yeast ERG20; Arabidopsis FPS2, FPS1, GGPS6, AT2G18620, GGPS4, GGPS2, AT3G14510, AT3G14530, GGPS3, AT3G20160, AT3G29430, AT3G32040, GGPS1, GGR.
3) trans,trans-Farnesyl diphosphate + Isopentenyl diphosphate => Geranylgeranyl diphosphate. trans,trans-Farnesyl diphosphate + Isopentenyl diphosphate <=> Diphosphate + Geranylgeranyl diphosphate (R02061, EC 2.5.1.29); catalysed by geranylgeranyl diphosphate synthase, type II (GGPS, K13789). Genes: Arabidopsis GGPS6, AT2G18620, GGPS4, GGPS2, AT3G14510, AT3G14530, GGPS3, AT3G20160, AT3G29430, AT3G32040, GGPS1, GGR.

Required orthologs, block by block
1) isopentenyl-diphosphate Delta-isomerase (idi, IDI, K01823)
2) geranyl diphosphate synthase (GPS, K14066)
3) farnesyl diphosphate synthase (FDPS, K00787)
4) geranylgeranyl diphosphate synthase, type II (GGPS, K13789)

Logical definition
K01823 K14066 K00787 K13789

Organisms with the complete set
* 179 genomes: Plants 177, Other 2
* Including Arabidopsis thaliana (thale cress)

Pathways
* Terpenoid backbone biosynthesis (map00900)
* Metabolic pathways (map01100)
* Biosynthesis of secondary metabolites (map01110)

Comment
* Diatoms have both plant and animal types of GGPS [KO:K13789 K00804].
